homoserine O-acetyltransferase (metX, PA0390); also called met2

Organism: Pseudomonas aeruginosa PAO1
Location: Cytoplasmic
General function: cellular amino acid metabolic process, sulfur compound metabolic process, methionine biosynthetic process
Specific function: NADH dehydrogenase (ubiquinone) activity, homoserine O-acetyltransferase activity